A KEGG ortholog group

Reactions catalysed
* Aminoimidazole ribotide + S-Adenosyl-L-methionine <=> 4-Amino-2-methyl-5-(phosphooxymethyl)pyrimidine + 5'-Deoxyadenosine + L-Methionine + Formate + CO (R03472)

Pathways
* Thiamine metabolism (map00730)
* Metabolic pathways (map01100)
* Biosynthesis of cofactors (map01240)

Modules
* Thiamine biosynthesis, prokaryotes, AIR (+ DXP/tyrosine) => TMP/TPP (M00127)
* Thiamine biosynthesis, prokaryotes, AIR (+ DXP/glycine) => TMP/TPP (M00895)
* Thiamine biosynthesis, archaea, AIR (+ NAD+) => TMP/TPP (M00896)
* Thiamine biosynthesis, plants, AIR (+ NAD+) => TMP/thiamine/TPP (M00897)

Functional classification
* Enzymes > 4. Lyases > 4.1  Carbon-carbon lyases > 4.1.99  Other carbon-carbon lyases > 4.1.99.17  this ortholog

The ortholog described above: phosphomethylpyrimidine synthase
KEGG ortholog K03147
Symbol: thiC
EC: 4.1.99.17

Genes in model organisms
* Arabidopsis thaliana (thale cress): THIC
* Escherichia coli K-12 MG1655: thiC
* Bacillus subtilis subsp. subtilis 168: thiC
* Oryza sativa japonica (Japanese rice): 4333719
* Mycobacterium tuberculosis H37Rv: thiC
* Pseudomonas aeruginosa PAO1: thiC
* Synechocystis sp. PCC 6803: thiC

Cross-references
* COG: COG0422

References
* Lawhorn BG et al. Biosynthesis of the thiamin pyrimidine: the reconstitution of a remarkable rearrangement reaction. Org Biomol Chem 2:2538-46 (2004) doi:10.1039/B405429F
